McjB, Peptidase (MITE MITE0000056; uniprot Q9X2V8, genpept AAD28495.1)

Organism: Escherichia coli AY25
Cluster: microcin J25 (MIBiG BGC0000581)
Auxiliary enzymes: McjC (ATP-dependent lactam synthetase)

Reaction 1: hydrolysis. ATP-dependent N-terminal cleavage of leader peptide, resulting in immature intermediate core peptide.
  CC[C@H](C)[C@H](NC(=O)CNC(=O)[C@@H](NC(=O)[C@H](Cc1ccccc1)NC(=O)[C@H](Cc1ccc(O)cc1)NC(=O)[C@H](CCC(=O)O)NC(=O)[C@@H]1CCCN1C(=O)[C@@H](NC(=O)[C@H](Cc1c[nH]cn1)NC(=O)CNC(=O)[C@H](C)NC(=O)CNC(=O)CNC(=O)[C@H](CCCCN)NC(=O)[C@@H](NC(=O)[C@H](CC(C)C)NC(=O)[C@H](CCC(N)=O)NC(=O)[C@H](CO)NC(=O)[C@H](C)NC(=O)[C@H](CO)NC(=O)[C@H](CCCCN)NC(=O)[C@H](CCCCN)NC(=O)[C@@H](NC(=O)[C@H](CCC(N)=O)NC(=O)[C@@H](NC(=O)[C@@H](NC(=O)CNC(=O)[C@H](CCCCN)NC(=O)[C@H](C)NC(=O)[C@@H]1CCCN1C(=O)[C@H](CO)NC(=O)[C@@H]1CCCN1C(=O)[C@@H](NC(=O)[C@H](CC(N)=O)NC(=O)[C@H](CC(N)=O)NC(=O)[C@H](CCCCN)NC(=O)[C@H](CCCCN)NC(=O)CNC(=O)[C@H](CO)NC(=O)[C@H](CO)NC(=O)[C@H](CC(C)C)NC(=O)[C@H](CCCCN)NC(=O)[C@H](CC(N)=O)NC(=O)[C@H](Cc1ccccc1)NC(=O)[C@H](Cc1c[nH]cn1)NC(=O)[C@H](Cc1ccccc1)NC(=O)[C@H](Cc1c[nH]cn1)NC(=O)[C@H](CCCCN)NC(=O)[C@@H](NC(=O)[C@@H](N)CCSC)[C@@H](C)CC)C(C)C)C(C)C)[C@@H](C)CC)[C@@H](C)CC)[C@@H](C)O)C(C)C)C(C)C)C(=O)NCC(=O)N[C@H](C(=O)N1CCC[C@H]1C(=O)N[C@H](C(=O)N[C@@H](CO)C(=O)N[C@@H](Cc1ccccc1)C(=O)N[C@@H](Cc1ccc(O)cc1)C(=O)NCC(=O)O)[C@@H](C)CC)[C@@H](C)O => CC[C@H](C)[C@H](NC(=O)CNC(=O)[C@@H](NC(=O)[C@H](Cc1ccccc1)NC(=O)[C@H](Cc1ccc(O)cc1)NC(=O)[C@H](CCC(=O)O)NC(=O)[C@@H]1CCCN1C(=O)[C@@H](NC(=O)[C@H](Cc1c[nH]cn1)NC(=O)CNC(=O)[C@H](C)NC(=O)CNC(=O)CN)C(C)C)C(C)C)C(=O)NCC(=O)N[C@H](C(=O)N1CCC[C@H]1C(=O)N[C@H](C(=O)N[C@@H](CO)C(=O)N[C@@H](Cc1ccccc1)C(=O)N[C@@H](Cc1ccc(O)cc1)C(=O)NCC(=O)O)[C@@H](C)CC)[C@@H](C)O (Precursor cleavage of the McjA precursor peptide, resulting in the intermediate core peptide before macrolactam formation.) [intermediate]
  reaction SMARTS: [#6:1]-[#6@:32](\[#7:33]-[#6:35](/[#6@:36](-[#6:37])-[#7:38]-[#6:40](-[#6@@:41]/[#7:42]-[#6:44](-[#6:45]-[#7:46]-[#6:48](/[#6@:167]-[#7:166]-[#6:165](=[#8:164])-[#6:163]-[#7:162]-[#6:161](=[#8:160])/[#6@@:159]-[#7:158]-[#6:157](=[#8:156])\[#6@:155](-[#6:154])-[#7:153]-[#6:152](=[#8:151])\[#6@:150](-[#6:149])-[#7:148]-[#6:147](=[#8:146])/[#6@:145](-[#6:144]-[#6:143]-[#6:142](=[#8:141])-[#8:140])-[#7:139]-[#6:138](=[#8:137])\[#6@@:136]-[#7:135]-[#6:134](=[#8:133])\[#6@@:132](-[#7:131]-[#6:130](=[#8:129])\[#6@:128](-[#6:127])-[#7:126]-[#6:125](=[#8:124])-[#6:123]-[#7:122]-[#6:121](=[#8:120])-[#6@:119](\[#6:118])-[#7:117]-[#6:116](=[#8:115])-[#6:114]-[#7:113]-[#6:112](=[#8:111])-[#6:110]-[#7:109]-[#6](=[#8])/[#6@](-[#6]-[#6]-[#6]-[#6]-[#7])-[#7]-[#6](=[#8])\[#6@@](-[#7]-[#6](=[#8])/[#6@](-[#6]-[#6](-[#6])-[#6])-[#7]-[#6](=[#8])\[#6@](-[#6]-[#6]-[#6](-[#7])=[#8])-[#7]-[#6](=[#8])/[#6@](-[#6]-[#8])-[#7]-[#6](=[#8])-[#6@](\[#6])-[#7]-[#6](=[#8])/[#6@](-[#6]-[#8])-[#7]-[#6](=[#8])-[#6@@](/[#7])-[#6]-[#6]-[#6]-[#6]-[#7])-[#6@@](/[#6])-[#8])-[#6:49])=[#8:47])=[#8:43])=[#8:39])=[#8:34])-[#6:31](=[#8:30])-[#7:29]/[#6@@:28](-[#6:27])-[#6:26](=[#8:25])-[#7:24]\[#6@@:23](-[#6:22]-[#6:21])-[#6:20](=[#8:19])-[#7:18]\[#6@@:17](-[#6:16]-[#6:15]1:[#6:14]:[#6:13]:[#6:12](-[#8:11]):[#6:10]:[#6:9]:1)-[#6:8](=[#8:7])-[#7:6]-[#6:5]-[#6:4](=[#8:3])-[#8:2]>>[#6:1]-[#6@:32](\[#7:33]-[#6:35](/[#6@:36](-[#6:37])-[#7:38]-[#6:40](-[#6@@:41]/[#7:42]-[#6:44](-[#6:45]-[#7:46]-[#6:48](/[#6@:167]-[#7:166]-[#6:165](=[#8:164])-[#6:163]-[#7:162]-[#6:161](=[#8:160])/[#6@@:159]-[#7:158]-[#6:157](=[#8:156])\[#6@:155](-[#6:154])-[#7:153]-[#6:152](=[#8:151])\[#6@:150](-[#6:149])-[#7:148]-[#6:147](=[#8:146])/[#6@:145](-[#6:144]-[#6:143]-[#6:142](=[#8:141])-[#8:140])-[#7:139]-[#6:138](=[#8:137])\[#6@@:136]-[#7:135]-[#6:134](=[#8:133])\[#6@@:132](-[#7:131]-[#6:130](=[#8:129])\[#6@:128](-[#6:127])-[#7:126]-[#6:125](=[#8:124])-[#6:123]-[#7:122]-[#6:121](=[#8:120])-[#6@:119](\[#6:118])-[#7:117]-[#6:116](=[#8:115])-[#6:114]-[#7:113]-[#6:112](=[#8:111])-[#6:110]-[#7:109])-[#6:49])=[#8:47])=[#8:43])=[#8:39])=[#8:34])-[#6:31](=[#8:30])-[#7:29]/[#6@@:28](-[#6:27])-[#6:26](=[#8:25])-[#7:24]\[#6@@:23](-[#6:22]-[#6:21])-[#6:20](=[#8:19])-[#7:18]\[#6@@:17](-[#6:16]-[#6:15]1:[#6:9]:[#6:10]:[#6:12](-[#8:11]):[#6:13]:[#6:14]:1)-[#6:8](=[#8:7])-[#7:6]-[#6:5]-[#6:4](=[#8:3])-[#8:2]
  evidence: Heterologous expression, Site-directed mutagenesis; doi:10.1021/ja910191u, doi:10.1002/cbic.201200016

References: doi:10.1002/cbic.201200016, doi:10.1128/JB.181.8.2659-2662.1999, doi:10.1002/cbic.201100596